Reaction: 2 2-Octaprenyl-6-methoxyphenol + O2 = 2 2-Octaprenyl-6-methoxy-1,4-benzoquinol
Mass and charge balanced.
Compounds:
- 2-Octaprenyl-6-methoxyphenol (MNXM1368663; biggM:2omph), C47H72O2, charge 0, SMILES COC1=CC=CC(CC=C(C)CCC=C(C)CCC=C(C)CCC=C(C)CCC=C(C)CCC=C(C)CCC=C(C)CCC=C(C)C)=C1O
- O2 (MNXM735438; chebi:15379), O2, charge 0, SMILES O=O
- 2-Octaprenyl-6-methoxy-1,4-benzoquinol (MNXM1372538; biggM:2ombzl), C47H72O3, charge 0, SMILES COC1=CC(O)=CC(CC=C(C)CCC=C(C)CCC=C(C)CCC=C(C)CCC=C(C)CCC=C(C)CCC=C(C)CCC=C(C)C)=C1O

The same reaction in each source database:
- BiGG: 2-Octaprenyl-6-methoxy-1,4-benzoquinol = 2-Octaprenyl-6-methoxyphenol + 0.5 O2 O2

Names: 2-octaprenyl-6-methoxyphenol hydroxylase

Source identifiers: BiGG OMPHHX
MetaNetX MNXR197336
